arbutamine
Cavia porcellus, Comparative Toxicogenomics Database, MeSH C076559

Arbutamine results in increased activity of protein:
- ADRB2, ADRB3 (PMID 8723169)
